Type: protein
Organism: Homo sapiens

Targets:
- [this protein] up-regulates the activity of Cullin 3-RBX1-Skp1 (complex) by binding. PMID 19158078
- [this protein] destabilizes RAPSN by binding. PMID 19158078

Regulator: KLHL8
Identifier: Q9P2G9
Protein name: Kelch-like protein 8